Pathways of metabolic reprogramming in immune cells
Cells of the Immune System in Cardiac Remodeling: Main Players in Resolution of Inflammation and Repair After Myocardial Infarction. Irina Kologrivova, et al. Front Immunol. 2021;12:664457. PMC8050340, F2

Pathways of metabolic reprogramming in immune cells. Activation of mTOR during hypoxia and stimulation of PRR by DAMPs or antigen receptors on T- and B-lymphocytes by antigens leads to the sustained stimulation of HIF-1α, which in turn activates glycolysis and pentose-phosphate pathway, breaking down tricarboxylic acid (TCA) cycle. All of the above mentioned metabolic pathways are associated with high rate of ATP production, generation of biosynthetic precursors (nucleotides, fatty acids, ribose, amino acids), diversion of immune suppressive factors such as phosphoenolpyruvate into glycolytic pathway and production of cofactors (such as NADH). As a consequence cells of the immune system are activated and acquire inflammatory phenotype. Restoration of the normal oxygen supply or anti-inflammatory signaling, sometimes combined with checkpoint (PD-1) activation, stimulates AMPK, characterized by the suppressive activity towards mTOR. AMPK supports integrity of TCA, stimulates OXPHOS and fatty acid oxidation, minimizing ATP consumption and inhibiting cell cycle and biosynthesis. Switching from catabolism to anabolism represents a stimulus for the development of anti-inflammatory and memory cells. AMPK, AMP activated protein kinase; ATP, Adenosine triphosphate; CD, Cluster of differentiation; DC, Dendritic cell; HIF, Hypoxia induced factor; IL, Interleukin; MDSC, Myeloid derived suppressor cell; mTOR, Mammalian target of rapamycin; OXPHOS, Oxidative phosphorylation; PPP, Pentose phosphate pathway; PRR, Pattern recognition receptors; TCA, Tricarboxylic acid cycle; Treg, T regulatory lymphocytes.
